# Transferred to 7.2.2.1
EC 3.6.3.15
Class: Hydrolases > Acting on acid anhydrides > Acting on acid anhydrides to catalyse transmembrane movement of substances

Comment
Transferred entry: Na+-transporting two-sector ATPase. Now EC 7.2.2.1, Na+-transporting two-sector ATPase

History
EC 3.6.3.15 created 2000, transferred 2018 to EC 7.2.2.1, deleted 2018
